CCL18
Type: peptide

Targets:
- CCR1 [CCR1] (antagonist; pIC50 6.1-6.1; human; PMID 23951310)
- CCR3 [CCR3] (antagonist; pIC50 6.5-8.5; human; PMID 23951310)